OptFlux repository model iJK849: Folate
Organism: an organism that the file does not name
13 reactions.

- fol + 2 NADH + 2 H+ -> thf + 2 NAD+ in the compartment p. THFS1, no gene assigned.
- fol + 2 NADPH + 2 H+ -> thf + 2 NADP+ in the compartment p. THFS2, no gene assigned.
- fol + 2 NADH + 2 H+ <-> dhdf + 2 NAD+ in the compartment p. Dihydrofolate, no gene assigned. Closed in the default model.
- fol + 2 NADPH + 2 H+ <-> dhdf + 2 NADP+ in the compartment p. DHDF2, no gene assigned. Closed in the default model.
- mthf + NAD+ -> 510mthf + NADH in the mitochondrion. MTD_M, no gene assigned.
- mthf + NAD+ -> 510mthf + NADH in the cytosol. MTD1, no gene assigned.
- facid + ATP C10H12N5O13P3 + H+ <-> ADP C10H12N5O10P2 + Phosphate + 510mthf in the cytosol. 510MTHF, no gene assigned.
- dms + 5-Methyltetrahydrofolate -> tmsm + thf in the cytosol. DMSTHF, no gene assigned.
- GTP C10H12N5O14P3 + H2O -> fnt in the cytosol. GTPH, no gene assigned.
- fnt + H2O -> form + dnt in the cytosol. DNTS, no gene assigned.
- dnt -> dao in the cytosol. DNTM, no gene assigned.
- dao -> dhntp + H2O in the cytosol. DAOS, no gene assigned.
- dhntp + 3 H2O -> 3 Diphosphate + dhn in the cytosol. PHOA, no gene assigned.